MNXR165570: [Goodpasture-antigen-binding protein] kinase

Reaction: L-seryl-[Goodpasture antigen-binding protein] + ATP = O-phospho-L-seryl-[Goodpasture antigen-binding protein] + ADP
Not balanced or not checked.
Compounds:
- L-seryl-[Goodpasture antigen-binding protein] (MNXM1090962; rheaG:14786)
- ATP (MNXM3; chebi:30616), C10H12N5O13P3, charge -4, SMILES NC1=NC=NC2=C1N=CN2[C@@H]1O[C@H](COP(=O)([O-])OP(=O)([O-])OP(=O)([O-])[O-])[C@@H](O)[C@H]1O
- O-phospho-L-seryl-[Goodpasture antigen-binding protein] (MNXM1090963; rheaG:14787)
- ADP (MNXM40333; chebi:456216), C10H12N5O10P2, charge -3, SMILES NC1=NC=NC2=C1N=CN2[C@@H]1O[C@H](COP(=O)([O-])OP(=O)([O-])[O-])[C@@H](O)[C@H]1O
EC numbers: 2.7.11.9 ([Goodpasture-antigen-binding protein] kinase)

The same reaction in each source database:
- Rhea 12953: L-seryl-[Goodpasture antigen-binding protein] + ATP = O-phospho-L-seryl-[Goodpasture antigen-binding protein] + ADP + H(+)
